superoxide oxidase
Rhea reaction RHEA:29171

Enzyme classification: EC 1.10.3.17, superoxide oxidase
Equation: a ubiquinol + 2 O2 = 2 superoxide + a ubiquinone + 2 H(+)
Left side:
- a ubiquinol: POLYMER:9566; formula C9H12O4(C5H8)n, charge (0)(0)n; polymer of CHEBI:17976
- 2 x O2 [dioxygen]: CHEBI:15379; formula O2, charge 0; SMILES O=O
Right side:
- 2 x superoxide: CHEBI:18421; formula O2, charge -1; SMILES [O][O-]
- 2 x H(+) [hydron]: CHEBI:15378; formula H, charge 1; SMILES [H+]
- a ubiquinone: POLYMER:9565; formula C9H10O4(C5H8)n, charge (0)(0)n; polymer of CHEBI:16389
Status: approved, chemically balanced.
Cross-references: EcoCyc RXN-20148; MetaCyc RXN-20148
General form of 1 reaction(s):
- ubiquinol-8 + 2 O2 = 2 superoxide + ubiquinone-8 + 2 H(+) (RHEA:29175)

Enzymes curated in Swiss-Prot (3 proteins, 3 organisms):
- Escherichia coli (strain K12): cybB, Superoxide oxidase CybB (P0ABE5; experimental; PMID:29915379, PMID:35671795)
- Shigella flexneri: cybB, Superoxide oxidase CybB (P0ABE6; by similarity)
- Yersinia pestis: cybB, Probable superoxide oxidase CybB (Q9X6B2; by similarity)

Literature: PMID:29915379, PMID:3510204, PMID:15613473, PMID:6097799
